Deciphering Evolution Pathway of Supported NO3• Enabled via Radical Transfer from •OH to Surface NO3– Functionality for Oxidative Degradation of Aqueous Contaminants
Deciphering Evolution Pathway of Supported NO3• Enabled via Radical Transfer from •OH to Surface NO3– Functionality for Oxidative Degradation of Aqueous Contaminants. Jongsik Kim, et al. JACS Au. 2021 Aug 23;1(8):1158-1177. PMC8397361, F1

Schematic representation of (A) H2O2 scission cycle on surface Mnn+ species (n = 2 or 3) and radical transfer from surface-unbound •OH to NO2– or NO3– species supported on α-/β-/γ-MnO2 surfaces (NO2–SUP or NO3–SUP), leading to the production of supported NO2• (NO2•SUP in B) or NO3• (NO3•SUP in C) utilized for degrading aqueous pollutants. Illustration of porous architectures for α-MnO2 (D), β-MnO2 (E), and γ-MnO2 (F), whose surfaces afford NO2– or NO3– species with various binding configurations. In parts D–F, * denotes defective Mn species accessible to H2O2, whereas **, ***, and **** indicate labile O species allowing for the formation of mono-dentate NO2–, bi-dentate NO3–, and mono-dentate NO3– on α-/β-/γ-MnO2 surfaces.
